# Amaranth
KEGG compound C14760
Also called: Food red No.2

Properties:
  Formula: C20H11N2O10S3. 3Na
  Exact mass: 603.9269
  Mol weight: 604.48

Cross-references:
  CAS: 915-67-3
  PubChem: 17395758
  NIKKAJI: J3.652H
